Kinetic measurements of one enzymatic reaction
Rattus norvegicus: enzyme, Slc22a7 (Q5RLM2). Source: Functional characterization of rat organic anion transporter 2 in LLC-PK1 cells (PMID 11504818).
  - forward direction; tissue liver; rate law Michaelis-Menten; recombinant; 37 °C; Km(Zalcitabine) 0.00308 ± 0.00057 M, Vmax 6.7e-08 ± 8e-09 mol s^-1 g^-1

Reaction: Zalcitabine <-> Zalcitabine (SABIO-RK)